Gene Array Data from CWR22RV1 xenografts treated with PD325901 for three weeks
Compensatory pathways induced by MEK inhibition are effective drug targets for combination therapy against castration resistant prostate cancer. Daniel Gioeli, et al. Mol Cancer Ther. ;10(9):1581-1590. PMC3315368, F4

Pathway Analysis of Gene Array Data from CWR22RV1 xenografts treated with PD325901 for three weeks. Three tumors per treatment group were analyzed by Affymetrix HgU133_Plus 2 gene chips. Shown is a schematic of the canonical MAPK pathway as described by Pathway Express. A black box with white letters denotes upregulated gene products.

Possible Homo sapiens genes, matched automatically to the figure's text: STMN1, NGF, BDNF, RALB, EGF, EGFR, ELK1, GRB2, MOS, NF1
